Ras-GEF domain-containing family member 1B (gene RASGEF1B, UniProt Q0VAM2, HMDBP11471, locus 4q21.21); also called GPI gamma-4

Organism: Homo sapiens
General function: Involved in guanyl-nucleotide exchange factor activity
Specific function: Guanine nucleotide exchange factor (GEF) for Ras family proteins (in vitro)
Domains: RasGEF (PF00617), RasGEF_N (PF00618)

Associated metabolites
Guanosine triphosphate; Guanosine diphosphate; Guanosine monophosphate

Gene Ontology
Component: cell part; intracellular
Function: guanyl-nucleotide exchange factor activity; gtpase regulator activity; nucleoside-triphosphatase regulator activity; enzyme regulator activity
Process: regulation of cell communication; biological regulation; regulation of biological process; regulation of small gtpase mediated signal transduction; regulation of signal transduction; small gtpase mediated signal transduction; intracellular signal transduction; regulation of cellular process; signal transduction

References
PMID 14702039, PMID 15815621, PMID 15489334, PMID 17053785, PMID 12488504